Pathway figure: High mobility group box 1 mediates inflammatory response of astrocytes via cyclooxygenase 2/prostaglandin E2 signaling following spinal cord injury
Paper: High mobility group box 1 mediates inflammatory response of astrocytes via cyclooxygenase 2/prostaglandin E2 signaling following spinal cord injury. Hong-Hua Song, et al. Neural Regen Res. 2021 Sep;16(9):1848-1855. PMC8328776, F3
Possible Homo sapiens genes, matched automatically to the figure's text: PTGES, CCL7, CLCF1, CXCL1, SELP, MMP3, HMGB1, TLR4, MT-CO2, CDK1, HCK, HLX, LYN, SHC1, GAL, MYD88, STAR
Possible Mus musculus genes, matched automatically to the figure's text: Ptges, Ccl7, Clcf1, Cxcl1, Selp, Mmp3, Hmgb1, Tlr4, Loricrin, Brm2, mt-Co2, Cdk1, Hck, Hlx, Lyn, Shc1, Gal, Myd88, Star

Caption: A reconstructed gene network was created using the Ingenuity Pathway Analysis software on the basis of integrated differentially expressed genes involved in inflammatory responses.The different circles represent gene weights, while the arrows indicate interaction relationships. HMGB1: High mobility group box 1; MYD88: myeloid differentiation factor 88; Ptges: prostaglandin E synthase; TLR4: Toll-like receptor 4.
